PRKAR1B-AS1 (Homo sapiens): relations recorded in Comparative Toxicogenomics Database

PRKAR1B-AS1 is affected by formaldehyde [PMID 27905399].